Organism: Mus musculus
Source: PhosphoSitePlus regulatory sites

Modified sites with a known effect (2):
- S547 phosphorylation: RYLEEDNsDESDMEG | function: molecular association, regulation | process: signaling pathway regulation | protein binding: syntenin (induced) | note: inhibits TLR7 signaling | PMID 31546246
- S550 phosphorylation: EEDNSDEsDMEGEQG | function: molecular association, regulation | process: signaling pathway regulation | protein binding: syntenin (induced) | note: inhibits TLR7 signaling | PMID 31546246

Protein: Unc93b1 (unc-93 homolog B1, TLR signaling regulator)
Protein type: Cell surface; Membrane protein, integral; Membrane protein, multi-pass
UniProt: Q8VCW4
